Type: chemical
Organism: Homo sapiens

Targets:
[this chemical] down-regulates the activity of AGTR1 by chemical inhibition. PMID 9878991

Regulator: telmisartan
Identifier: CHEBI:9434